C25H27N5O4S
Type: chemical
Organism: Homo sapiens
Identifier: CID:66577011

Targets:
C25H27N5O4S (chemical) down-regulates KDR by chemical inhibition. Other